SLC36A1 (Homo sapiens): relations recorded in HumanCyc
The pairs below are inferred automatically from reactions and complexes. Any citations are for those, not for the pair itself.

SLC36A1 catalyses a step that precedes the step catalysed by AARS1 [PMID 12809675]; AARS2 [PMID 12809675]; AGXT [PMID 6783036, 12809675]; AGXT2 [PMID 12809675, 20018850]; ALAS1 [PMID 2095458, 12809675]; ALAS2 [PMID 2095458, 12809675]; BAAT [PMID 10884298, 11390972, 11959859, 11980911, 12809675, 15345686 and 4 more]; EPRS1 [PMID 1556743, 1988429, 2227938, 3290852, 8188258, 12809675]; GARS1 [PMID 12809675]; GART [PMID 2183217, 12809675]; GATM [PMID 3800397, 8547310, 11390972, 11959859, 12809675]; GCAT [PMID 12809675]; GLYAT [PMID 12809675]; GLYATL1 [PMID 12809675]; GLYATL2 [PMID 12809675]; GNMT [PMID 10843803, 11390972, 11810299, 11959859, 12809675]; GPT [PMID 1931970, 11390972, 11863375, 11959859, 12809675]; GPT2 [PMID 11390972, 11863375, 11959859, 12809675]; GSS [PMID 447639, 7646467, 11390972, 11959859, 12809675]; PARS2 [PMID 12809675]; PRODH [PMID 11280728, 12809675, 22333530]; SHMT1 [PMID 8505317, 8611185, 9038835, 11390972, 11959859, 12809675]; SHMT2 [PMID 8999870, 12809675]; SLC32A1 [PMID 11390972, 11959859, 12750892, 12809675, 15383652].
SLC36A1 controls transport of the chemical L-alanine zwitterion [PMID 12527723, 12809675]; L-proline zwitterion [PMID 12527723, 12809675]; glycine zwitterion [PMID 12527723, 12809675].